Representative view of the iNKT/innate CD8(+) T-cell axis hypothesis in chronic myeloid leukemia (CML)
Phenotype of NK-Like CD8(+) T Cells with Innate Features in Humans and Their Relevance in Cancer Diseases. Alice Barbarin, et al. Front Immunol. 2017;8:316. PMC5366313, F5

Representative view of the iNKT/innate CD8(+) T-cell axis hypothesis in chronic myeloid leukemia (CML). We propose the following scenario in CML: (A) steady state/healthy situation. Normal hematopoietic stem cells (HSC) generate normal immune cells. Antigens are presented via the CD1d molecule by dendritic cells (DCs) to iNKT cells. We propose that activated iNKT cells produce IL-4 but the possibility of a T-cell receptor (TCR)-independent mechanism for IL-4 secretion cannot be ruled out. IL-4 is thought to take part with IL-15 in the development/homeostasis of innate CD8(+) T cells. iNKT and innate CD8(+) T cells produce IFN-γ and perforin in response to the innate-like IL-12 + IL-18 stimulation. (B) Chronic phase of CML. Leukemic stem cells (LSC) produce modified immune cells bearing BCR–ABL translocation, including DCs. Impaired CD1d antigen presentation by DCs results from activation of the Rho/Rock pathway via the DH-PH domain of the ABL part of BCR–ABL. iNKT cell development/stimulation is thereby impaired, especially in terms of promyelocytic leukemia zinc-finger factor (PLZF) expression and IL-4 production. Consequently, we surmise that the innate CD8(+) T subset is defective in number and function. (C) Restoration of the iNKT/innate CD8(+) T-cell axis by therapies. IFN-α therapy is thought to help restoring DCs and innate CD8(+) T cells as well as other unidentified cells. Tyrosine kinase inhibitor (TKI) therapies targeting the ABL tyrosine kinase domain clear/control the generation of LSC and abnormal immune cells, including DCs. Fasudil therapy, combined with TKI, restores the CD1d presentation by DCs to iNKT cells and is one possible mechanism to restore the iNKT/innate CD8(+) T-cell axis.

Candidate Homo sapiens genes, from OCR of the figure and alias matching: IL18, EOMES, RHO, CD1D
